Agrimol C
KEGG compound C10669

Properties
* Formula: C36H44O12
* Exact mass: 668.2833
* Mol weight: 668.73

Cross-references
* CAS: 55785-59-6
* PubChem: 12852
* KNApSAcK: C00002687
* NIKKAJI: J2.446.106H
